Pathway: heme O biosynthesis
Organism: Vibrio parahaemolyticus serotype O3:K6 (strain RIMD 2210633)

Class: Porphyrin-containing compound metabolism

Sub-pathway: heme O from protoheme
Step 1 of 1: Protoheme IX farnesyltransferase 1, gene cyoE1 (VPA0544), UniProt Q87IR2, EC 2.5.1.141
  heme b + (2E,6E)-farnesyl diphosphate + H2O = Fe(II)-heme o + diphosphate [RHEA:28070]
  Location: Cell inner membrane; Multi-pass membrane protein
  Evidence for the pathway: by sequence model
Step 1 of 1: Protoheme IX farnesyltransferase 2, gene cyoE2 (VPA0631), UniProt Q87IH5, EC 2.5.1.141
  heme b + (2E,6E)-farnesyl diphosphate + H2O = Fe(II)-heme o + diphosphate [RHEA:28070]
  Location: Cell inner membrane; Multi-pass membrane protein
  Function: Converts heme B (protoheme IX) to heme O by substitution of the vinyl group on carbon 2 of heme B porphyrin ring with a hydroxyethyl farnesyl side group.
  Evidence for the pathway: by sequence model
